MNXR151674: cytochrome-c oxidase (H+/e- = 2)

Reaction: 8 PMF [side 1] + 4 H(+) [side 1] + 4 Cytochrome c2 [side 1] + O2 [side 1] = 8 PMF [side 2] + 4 Cytochrome c3 [side 1] + 2 H2O [side 1]
Mass and charge balanced. Transport between compartments.
EC numbers: 1.9.3.1 (Transferred entry: 7.1.1.9)

The same reaction in each source database:
- ModelSEED rxn10043 (cytochrome-c oxidase (H+/e- = 2); CYOO3): 0.5 O2 [inside] + 6 H+ [inside] + 2 Cytochrome c2+ [inside] = H2O [inside] + 4 H+ [outside] + 2 Cytochrome c3+ [inside]
